# MHCK

Organism: Dictyostelium discoideum
Source: iPTMnet
Note: the organism is that of the substrates

Substrates (phosphorylation sites) (1):
- mhcA (myosin II heavy chain): T1823 (UniProt); T1833 (UniProt); T2029 (UniProt); PMID 2387408
